Regulon: NDT80 regulon
Organism: Saccharomyces cerevisiae S288c
Source: YEASTRACT+
Targets: 2166 genes: 1782 with DNA binding evidence, 552 with expression evidence, 168 with both
Sign: positive means that the factor raises the gene's expression
Systematic name: YHR124W
Product: transcription factor NDT80

Chip-on-chip (direct evidence; Harbison 2004, PMID 15343339). Strain S288c. Genes bound (18):
PHO87, MTF2, PUS9, YDL034W, TVP23, PEX31, DRN1, TRS65, RCY1, PRP21, MVP1, ROY1, PPA2, YOL050C, GSH2, AFT2, POS5, CNM1

lacZ - wt vs mutant promoter sequence (direct evidence; Doniger 2005, PMID 15837806). Strain BY4743. Condition: Cell growth(8h) in sporulation medium (1% potassium acetate). Genes negatively regulated (1):
YFL040W

Northern blot - wt vs mutant promoter sequence (direct evidence; Raithatha 2008, PMID 18327887). Strain S288c. Condition: Sporulation - Sporulation medium (SPM) was composed of 1% potassium acetate. Genes positively regulated (1):
CLB5

ChIP (direct evidence; Ahmed 2009, PMID 19528232). Strain S288c. Condition: meiotic cells. Genes bound (1):
SMK1

ChIP (direct evidence; Chen 2017, PMID 28906249). Strain SK1. Condition: Cells expressing pGAL-NDT80 GAL4-ER grown in sporulation medium (0.5% (w/v) potassium acetate, pH 7, 0.02% (w/v) raffinose) supplemented with 1 microM β-estradiol. Genes bound (2):
MAM1, NDC80

ChIP-seq (direct evidence; Nocedal 2017, PMID 28327289). Strain W303. Condition: Cells with constitutive Indirect of Ndt80 (pGal1-NDT80) grown in SRaffinose medium supplemented with 1.7% galactose. Genes bound (1763):
SEO1, YAL066W, TDA8, YAL064W, FLO9, PHO3, PHO5, PBY1, VID24, SND3, RAD16, LYS2, TKL2, TEF2, TPS1, VMA2, SHE3, CCZ1, CKS1, YSW1, TBS1, APD1, RIB7, RPB5, CNS1,
ICS2, AMN1, TOS1, YSY6, EXO5, POP7, PEX32, UMP1, YBR174C, SWD3, FZO1, DTR1, RPS6B, YBR184W, MCM7, COS111, LDH1, KTR3, YBR206W, FTH1, PYC2, AAG1, ALG7, GPX2, ARO4,
SPO23, RCF3, RIB5, POP4, MRPL37, RIF1, SSH1, YBR284W, HAB1, APE3, YBR287W, YBR292C, VBA2, SUL1, PHO89, MAL33, CHA1, VAC17, SPB1, APA1, KTA1, SPS22, MGR1, YCL041C, YCL042W,
GLK1, FRM2, AGP1, SGF29, LDB16, CDC10, MRPL32, YCR006C, ADY2, ADP1, PGK1, PMP1, YCR025C, RIM1, RPS14A, SNT1, ELO2, RRT12, TVS1, HCM1, CPR4, TUP1, YCR085W, CSM1, GIT1,
SOR2, HXT15, THI13, YDL241W, ADY3, PHO13, YPD1, BRE4, PTP1, HO, GDH2, PRR2, YDL211C, HEM3, RTN2, TRM8, MGT1, ASF2, YDL196W, RPL35A, PPH22, YDL186W, MRX19, GLT1, UGA3,
CLB3, LDB17, COP1, ARF2, RPL35B, RPL41B, SRF1, CDC53, CDC48, HNT1, YDL124W, UBP1, CYK3, IWR1, YDL114W, YDL109C, KIN28, QRI1, POL3, THI3, VAM6, RXT3, RPL31A, PSA1, SLC1,
LHP1, KNH1, STP4, SIT4, MPS1, RTK1, GPD1, GPM2, SLX5, YDL009C, APC11, YDR008C, GAL3, YDR010C, SNQ2, RPL4B, VPS54, PST2, MRH1, YDR042C, NRG1, HEM13, RPC11, BAP3, HEM12,
TPI1, CDC34, PST1, RPS13, RRG1, IPT1, SNF11, SED1, AFR1, VTC5, YDR095C, GIS1, ARX1, SPO71, TMS1, ARP10, PDS1, MRX16, YDR133C, PEX7, SWI5, EKI1, KGD2, CTH1, GIR2,
YDR157W, NBP2, CWC15, HSP42, SUP35, PLP1, SND1, RVB1, HST4, CAB5, CBS2, AHA1, RAD9, SPR28, YDR222W, HTB1, HTA1, RTN1, LYS4, VHS1, YDR249C, YAP6, SWM1, DIN7, YDR271C,
GLO2, DON1, YDR274C, TLD1, PMP3, MTH1, PHM6, MRX10, SUR2, GIC2, MRPL35, YSP2, YDR327W, HXT7, HXT6, HXT3, CNL1, GGA1, EAF1, BCP1, SEM1, DXO1, CTS2, VPS74, FRQ1,
SDH6, ARO10, YRA1, NKP1, ATO3, EFT2, SAC7, UBA2, DIT2, DIT1, PDR15, STE14, NPL3, THI74, APT2, YDR442W, UTP6, RPS18A, YHP1, PPN1, MFA1, MRPL28, SPP41, YDR467C, JIP4,
YDR476C, SNF1, PEX29, DIG2, PHO8, RIB3, PKH1, RPL37B, PLM2, PSP1, GNP1, SMT3, YDR514C, SLF1, EMI2, GRH1, EUG1, SPS2, SPS1, SNA2, HLR1, HSP31, YDR535C, STL1, YEL073C,
RMD6, DLD3, DSF1, CAN1, NPR2, CIN8, PRB1, SDD1, HAT2, POL5, GLY1, YEL045C, IES6, ANP1, VMA3, YEL023C, GEA2, TIM9, PMP2, GTT3, NPP2, EDC3, GCN4, YEL008W, MIT1,
YEA6, IRC22, MNN1, YND1, NUG1, CHO1, MIG3, ZRG8, YER034W, EDC2, ARB1, PHM8, KRE29, HVG1, YER039C-A, GLN3, ERG28, ACA1, SPO73, SAP1, PIC2, HIS1, FCY2, FCY21, GPP2,
THO1, VHR2, ICL1, RNR1, ALD5, PTP3, SER3, GET2, YER084W, LDM1, ILV1, SBH1, DOT6, MET6, YER091C-A, IES5, PRS2, UBC6, AST2, RPS8B, NUP157, MAM1, SWI4, LSM4, SPR6,
SLX8, RPL23B, GLO3, YCK3, COM2, RPS26B, PMD1, GLC7, UBP5, FTR1, SPT15, PEA2, SPI1, BEM2, PAB1, BCK2, CCA1, RPH1, BMH1, PDA1, ISC10, YER181C, FMP10, FAU1, TOG1,
PUG1, YER186C, YER187W, YER188W, ZNF1, YFL051C, LAM5, FET5, YFL040W, ACT1, YPT1, TUB2, RIM15, YFL032W, AGX1, EPL1, BUD27, FRS2, GAT1, LPD1, SMX2, MDJ1, YFL015C, HSP12, YFL012W,
HXT10, AUA1, LOC1, DCV1, YFR012W-A, IOC3, GSY1, IGD1, PES4, MET10, RRT5, QCR6, PHO4, CDC26, OSW7, SAP155, HXK1, ZRT1, HXK2, EMC4, YGL230C, VRG4, CLG1, YPT32, ATG1,
TOS3, MPT5, SPO74, RAD54, SUT1, RCK1, AMS1, RPL9A, RRT6, TIP20, ROG1, YGL138C, SEC27, MRM2, RPL1B, MET13, MON1, RPS2, NAB2, GPG1, YGL118C, ARO5, CDC20, VPS73, RPL28,
USE1, TOS8, VPS45, MMS2, MAD1, YGL081W, DBP3, RPL7A, MPS2, YGL072C, AFT1, PYC1, SDS23, OLE1, RIM8, HEM2, YGL039W, OCH1, PNC1, VIR1, BIL2, PUF4, PDR1, ERG4, BRP1,
RPN14, CDH1, ERP6, ERG26, YGR018C, UGA1, GSC2, TIM21, RPL26B, NQM1, YGR045C, TAM41, YGR050C, MUP1, RSC1, SPR3, ERG25, COX18, GID10, YGR067C, ENV11, UPF3, PIL1, PDC6, CTT1,
UTP22, VOA1, YGR107W, CLB1, CLB6, CLD1, YGR111W, DAM1, MEP1, YGR122W, PPT1, ASN2, TPO2, YGR139W, CBF2, BTN2, NAT2, RPL24B, GPC1, RSR1, YGR153W, CHO2, RTS3, PSD2, ERG1,
YGR176W, RNR4, YGR182C, UBR1, HIP1, TDH3, FYV8, SNG1, YPP1, YGR201C, PCT1, YCH1, ADE3, YGR210C, ZPR1, RTA1, RPS0A, AMA1, SMI1, BNS1, PHO81, YHB1, KEL2, MPC3, LSC2,
MGA1, PUP2, ENO1, COQ6, GND2, MTM1, RAD2, MES1, YGR266W, YTA7, YGR273C, RNH70, SCW4, PXR1, YOR1, UPA1, IMA1, MAL13, ECM34, YHL041W, YHL037C, MUP3, OCA5, WSC4, RIM101,
YHL026C, SNF6, RIM4, YHL017W, RPS20, OTU2, YHL012W, RPL14B, OSH7, ERG11, TDA3, RPL27A, ARG4, DED81, YHR020W, YHR033W, BRL1, PUT2, SRB2, NCP1, YHK8, GIC1, RPP1, ERG7, OSH3,
HXT5, PAL2, ERP5, YHR112C, APE4, DMA1, COX23, ORC6, SET1, NDT80, SPL2, ARO9, YHR138C, RPL42B, CHS7, SKG6, PEX28, MTC6, SPO12, DNA2, CDC23, THP2, ROF1, STB5, OYE2,
YHR180W, SSP1, PFS1, EGD2, SET5, BAT1, YHR210C, FLO5, SMU2, POT1, BNR1, AIM20, GUT2, ESL1, MLP2, RPL40A, SLN1, ATG32, PAN6, NDC80, YIL141W, REV7, VHS2, RPL16A, RRT14,
STH1, KGD1, POG1, QDR2, RPI1, RHO3, PRM5, HIS5, NUP159, POR2, SDP1, HOS4, SEC24, YIL108W, SGA1, RCI37, SEC28, SER33, VHR1, YIL055C, YIL054W, GPP1, MMF1, PCL7, NEO1,
SYG1, MET30, SGN1, MPH1, AIM21, DSN1, GAT4, VLD1, YIR016W, YAP5, YIR020W-A, GTT1, HXT9, YJL213W, OPT1, YJL211C, PEX2, ELO1, ATG27, RPL17B, TPK1, JJJ2, PIR5, HSP150, CIS3,
SSY5, FBP26, INO1, YJL152W, SMT1, IDS2, YAK1, RPB4, YUR1, TIF2, MRS3, AIM23, URA2, NCA3, ASF1, YJL107C, IME2, SET4, CHS6, YJL028W, SYS1, COX16, SUI2, TDH2, MET3,
SSC1, TAH11, ANB1, CYC1, APS2, PTK2, MNN14, TMH11, STE18, GRR1, JSN1, BUD4, IME1, RPL43B, SFC1, YJR098C, YUH1, ECM27, LIH1, CPA2, YMR1, YJR115W, JHD2, DMO1, ATP2,
RSF2, YJR128W, MET5, IML1, HOM6, YJR142W, RPS4A, YJR146W, BAT2, DAN1, DAL5, PGU1, AAD10, HXT16, SOR1, SRY1, JEN1, URA1, TRP3, ADD66, LOS1, MNN4, PEX1, HYM1, FAT3,
MTR2, ASH1, FAS1, NNK1, YKL169C, KKQ8, KDX1, ELF1, RPS27A, RSM22, SRP102, SDH1, MRP8, SRP21, DGR2, OAC1, APN1, KTI12, HAP4, GFA1, APE1, YKL102C, HSL1, YPF1, YKL097C,
CWP1, YJU2, YJU3, MDH1, DHR2, PSG1, YKL070W, NUP100, YET1, MNR2, YKL063C, MSN4, MPE1, TOA2, TMA19, ASK1, SFK1, ELM1, ANR2, MMO1, PHD1, SPC42, VPS24, IXR1, YKL031W,
YKL030W, MAE1, TFA1, TCD2, GPX1, MRP17, DID4, MET14, OSH6, ECM9, YKR005C, YKR015C, MIC60, IRS4, VPS51, SPO14, YKR032W, GAP1, UTH1, CCP1, GPT2, YKR075C, ECM4, TGL4, PXL1,
SRP40, PTR2, RPL40B, MLP1, PCK1, SKG1, SIR1, FLO10, VBA5, GEX2, YLL056C, YCT1, FRE6, YBT1, SDH2, UBI4, YLL032C, TPO1, ISA1, POM33, HIF1, SPA2, KNS1, PUF3, YEH1,
SOF1, SPO75, ORC3, YLR012C, GAT3, POM34, PSR2, RPL15A, YLR030W, SMF3, NFG1, PDC1, FRE8, RPS0B, MLO50, OSW2, SPT8, ERG3, BUD20, RPL10, GAL2, EMP70, RAX2, SUL2, NYV1,
GIS3, IOC2, KIN2, ICT1, MIM2, CDC45, LCL2, CCW12, YLR111W, YLR112W, HOG1, MSL5, YPS3, YLR122C, APC2, DCN1, ACE2, USB1, CKI1, TIS11, RKM5, PUT1, ACF2, RMP1, GID11,
UPS1, PBA1, YKE2, HMX1, ENT2, PNP1, CLB4, TUB4, CRR1, FRE1, CCC1, ADY4, ECM22, YLR235C, FAR10, LIP2, VPS34, CSC1, MAP1, CDD1, ERF2, YEF3, NDL1, YLR255C, HAP1,
NEJ1, PDR8, BOP2, CTS1, ATP14, YLR296W, YLR297W, YHC1, ECM38, EXG1, ACO1, STT4, UBC12, CDA1, CDA2, ATG39, MRPL15, CDC3, NKP2, RPL38, YLR326W, TMA10, NMA1, RPS25B, YLR338W,
SPO77, FKS1, GAS2, RPL26A, YLR345W, CIS1, ORM2, NIT3, LUG1, TAL1, ILV5, ATG33, NMD4, YLR363W-A, YLR365W, ARC18, ROM2, ELO3, VID22, STP3, FBP1, CSR1, CTF3, CCW14, BDF1,
YLR400W, DUS3, YLR402W, RPL31B, GAG1, BLS1, DIF1, CAR2, SEC39, RPS1A, VMA6, RPL6B, ERO1, ERG13, PGA3, NDI1, YML119W, NAB6, ATR1, BUL2, COQ5, ZDS2, PML39, URA5, SEC65,
NUP188, CAC2, CUE4, TSL1, ARG81, TAF13, RAD10, YML089C, UFO1, ATP18, TDA9, BET5, FPR3, ERV41, SMA2, ORC1, TEM1, RPS1B, MFT1, NTE1, HUG1, SML1, YML053C, SUR7, GAL80,
AIM32, AMD1, YOX1, YML6, RPS17A, YML018C, PSP2, RAD33, SPT5, MIN4, YAP1, GLO1, YML003W, CDC5, MIX17, PLB1, ADI1, HXT2, SEC59, ERG5, SOK2, SPO20, PEX9, STB4, MIH1,
ARA2, ARG80, MCM1, STB2, STV1, AAC1, MOT3, TVP18, ABF2, SDD2, RCO1, CTF18, SEC14, YMR082C, ADH3, YMR085W, SEG1, YTA12, YMR090W, ATP25, SPG4, EUC1, ASC1, SHH3, ADE17,
RPL15B, YMR122C, NCW1, STO1, DLT1, DPI35, GID8, YMR135W-A, GAT2, RIM11, RPL13B, RPS16A, NDE1, TIF34, LDO45, LDO16, ALD3, EAR1, HOT1, YMR172C-A, DDR48, MMT1, SSO2, ADD37, HSC82,
MRPS17, GCV2, SGS1, SPG5, YMR194C-A, ICY1, CLN1, INP1, PFK2, YMR206W, GAS3, PEP5, CUS1, YHM2, RPL20A, ZRC1, ADG3, HOR7, MLO1, YMR253C, YMR254C, GFD1, YMR265C, RSN1, URA10,
SCS7, CAT8, GPI12, LCB1, PRC1, LIP1, SCW10, FKS3, YMR306C-A, GAS1, GLC8, ELP6, TGL3, PRE5, YMR315W, DIA1, YMR316C-A, FET4, YMR320W, MDJ2, EGT2, HXT14, PFS2, RPS19B, RPL18B,
TOS6, PCL1, CAF40, WSC2, POP3, MET2, ALP1, BSC4, LYP1, PIK1, ATX1, RTC4, TEX1, NRD1, RAD50, ZWF1, CSL4, PDR16, ELA1, CNM67, ALG9, MGS1, PPN2, RAP1, SPS18,
SLZ1, YNL194C, YNL193W, CHS1, YNL190W, SRP1, KAR1, UBP10, YNL179C, RPS3, MDG1, APC1, YNL171C, YNL170W, PSD1, YGP1, YCK2, RPC31, YNL150W, PGA2, MPF1, CPT1, NRK1, TEP1, ESBP6,
NAF1, TOM70, DCP2, MLS1, MET4, RPS7B, YNL095C, APP1, YNL092W, NST1, EOS1, TPM1, NIS1, APJ1, LAT1, RPL16B, AQR1, COX5A, SLM2, YNL046W, YIP3, YNL034W, YNL033W, HHT2, HHF2,
YNL019C, YNL018C, PBI2, HEF3, YNL011C, PYP1, ASI3, SIS1, LST8, CIT1, YNR001W-A, ATG3, LRO1, NRM1, PHO91, YNR014W, SMM1, RCF2, SSK2, PPG1, SOL1, EGO4, ARC35, ESF2, HOL1,
BIO5, BIO4, BIO3, FRE4, BSC5, PDR18, AAD15, BDS1, YOL163W, IMA2, HXT11, HPF1, ZPS1, ARG8, CDC33, PFK27, MED7, GAS4, ALR1, YGK3, RPL25, MDH2, TRM13, YOL118C, RRI2,
MDY2, SHR5, ZEO1, IZH4, PKH2, SDD3, YPQ1, ADH1, YOL085C, PHM7, ATG19, SDH5, HST1, MAM3, GPD2, ARG1, GPM3, DDR2, RRT8, LDS2, RPS15, RPP2A, SIL1, GAS5, YOL024W,
IFM1, DIS3, TAT2, CMK2, IRC10, YOL014W, HTZ1, PLB3, CSI2, IZH2, PHO80, ALG6, TIR2, AUS1, RTS1, ERP4, PET127, YOR019W, AHC1, YOR024W, BUB3, DFG16, HMS1, EXO1, YOR050C,
ETT1, TMC1, YOR053W, ASE1, YOR062C, RPL3, YNG1, CYT1, SGO1, UFE1, LPX1, OST3, PTC5, TMA46, ECM3, RKI1, RPS7A, NUP1, KTR1, CRC1, RAS1, YOR102W, RGS2, LEU9, AZF1,
UBP2, RUP1, MDM32, RPB2, ATG40, PDR5, PNS1, ALE1, HEM15, MPC54, GAC1, SYC1, RPS30B, FYV12, GSP2, YOR186W, TUF1, MSB1, SPR1, ULS1, MGM1, STE4, SAS5, SPR2, YOR218C,
WTM1, MGE1, RPL33B, IRC13, HES1, SSP2, ENV9, SRL1, APC5, SEC63, OSW1, RBL2, HRK1, YOR268C, PAC1, TPO4, MOD5, YOR283W, RDL1, RDL2, YOR292C, RPS10A, TIM18, MUM3, MBF1,
BUD7, RAX1, YOR302W, ISW2, MCH5, SLY41, RPL20B, SPS4, YOR314W, YOR314W-A, SFG1, FAA1, PRO2, MYO2, SNC2, PDR10, MIP1, YOR338W, UBC11, RPA43, RPA190, TYE7, PUT4, CIN1, MSC6,
GDS1, SCP1, NDD1, NUD1, ALD4, AMF1, YOR385W, SAM3, ACM1, DIM1, DIP5, CLN2, BBP1, ATG41, RPL36B, SSO1, USV1, YPL229W, ALG5, NEW1, GRE1, FMP40, FLC1, THI6, LEA1,
PGC1, TPK2, PRM3, NAB3, GUP2, POS5, MRN1, RTC6, RTT10, CTI6, PPQ1, CBC2, CUP9, OYE3, DAP1, REV3, ATG29, MLH3, YPL162C, PRM4, PRP46, YPL150W, KES1, POC4, FRK1,
ISU1, SPO19, TAF14, TBF1, HHO1, NAN1, SPC29, IDI1, HOS3, YPL113C, CAR1, GDE1, SSU1, RPS6A, RLM1, YPL088W, MOT1, RPS9A, GCR1, YTA6, HTC1, RGL1, YPL062W, GRX5, PDR12,
SUR1, LGE1, LEE1, DIG1, CAM1, MET31, EGD1, PMA2, SRL4, PHO85, TRM44, SMA1, SKS1, YPL025C, RMI1, ECM23, IRC15, SWI1, AEP3, CIT3, YPR002C-A, MRX21, YPR012W, CMR3, YPR014C,
YPR015C, MCM4, YPR027C, APL4, CSR2, GLN1, VMA13, PUF2, RPL43A, YPR053C, SMK1, SEC8, YPR063C, YPR064W, ROX1, YPR078C, MRL1, TEF1, NVJ2, ASR1, RDS3, RPL11A, PRE2, COG4, ISR1,
RPC40, DBF20, CLB5, THI22, AXL1, YPR126C, YPR127W, NAT3, RPS23B, SPN1, TOM5, MSS18, KAR3, ASN1, YPR148C, NCE102, YPR150W, SUE1, SGV1, RHO1, BET2, YPR177C, PRP4, GDB1, AQY1,
OPT2, YPR195C, YPR196W, GDH3, BDH2, ACS1, FLC2, GCV3, CLN3, CYC3, CDC19, MYO4, FRT2, LDS1, PSK1, SSA1, EFB1, TFC3, ERP1, SWD1, PAU7, PET112, NUP170, RPS8A, KTI11,
SKT5, YEL1, COR1, YBL044W, ECM13, FUI1, PRE7, RIB1, HEK2, YBL029C-A, YBL029W, PIM1, ACH1, LAA2, ALK2, DSF2, HHF1, HHT1, GAL10, GAL1, CHS3, SCO2, OLA1, SCO1, CHS2,
ATP3, GIP1, RPS11B, REB1, YBR053C, YRO2, NRG2, TIP1, BAP2, TAT1, ALG14, YBR071W, HSP26, ECM8, SLM4, ECM33, UBC4, TEC1, RPL19A, AAC3, YBR085C-A, GWT1, DPB11, SIP4, ARG3,
PRY1, YJL068C, YJL067W, GYP6, YJL043W, MHP1, LOH1, IRC18, SNX4, YBR196C-A, TYC1, YDR182W-A, LYS20, YER053C-A, YFL041W-A, YGL007C-A, MIN10, YGL006W-A, YGR121W-A, YGR146C-A, LSO2, YHR086W-A, YIL171W, YIL046W-A, YIR018C-A,
DPI8, YKL068W-A, HSK3, YLR264C-A, DPA10, YLR406C-A, YMR001C-A, YML100W-A, YMR230W-A, YMR242W-A, YMR272W-B, YNL277W-A, DGR1, YNL067W-B, SLO1, YOL164W-A, YOR032W-A, YOR161C-C, YOR316C-A, YOR376W-A, COA2, YPL060C-A, YPL038W-A, SPO24, YBL071C-B,
MNC1, AAP1, YGR161W-C, NAG1, COX26, FMP49, MEO1, MIN7, YCL048W-A, YDL007C-A, CMI8, YIL105W-A, YPR145C-A

ChIP-seq (direct evidence; Nocedal 2017, PMID 28327289). Strain SK1. Condition: Sporulation medium containing 0.3% potassium acetate and 0.02% raffinose. Genes bound (42):
ARO4, SPO23, RIF1, YCL021W-A, EPL1, BUD27, YFL012W, PES4, RRT5, SPO74, RAD54, SUT1, RTS3, SSP1, POT1, BNR1, PIR5, HSP150, LIH1, CWP1, ADY4, CDA2, CDC5, SLZ1, YNL018C,
MDH2, TRM13, LDS2, RPB2, SPR2, SPS4, YOR314W, CLN2, BBP1, YPR027C, KRE6, FUI1, PRE7, LOH1, IRC18, DPA10, YGR161W-C

lacZ - wt vs TF mutant (indirect evidence; Pierce 2003, PMID 12832469). Strain S288c. Condition: SD medium. Genes negatively regulated (1):
SMK1

Northern blot - wt vs TF mutant (indirect evidence; Raithatha 2005, PMID 15654101). Strain S288c. Condition: time course during meiosis. Genes positively regulated (1):
CLB5

Microarray analysis - wt vs TF mutant (indirect evidence; Reimand 2010, PMID 20385592). Strain S288c. Condition: YPD medium; mid-log phase. Genes negatively regulated (1):
YGR161C-D

Western blot - wt vs TF mutant (indirect evidence; Carballo 2013, PMID 23825959). Strain S288c. Condition: Sporulation medium - 6, 8h. Genes negatively regulated (1):
REC114

Western blot - wt vs TF mutant (indirect evidence; Li 2015, PMID 25897084). Strain S288c. Condition: 2% potassium acetate. Genes negatively regulated (1):
NDJ1

Western blot - wt vs TF mutant (indirect evidence; Xie 2016, PMID 27362276). Strain S288c. Condition: SPII - 2, 4h. Genes negatively regulated (1):
SMA2

Western blot - wt vs TF mutant (indirect evidence; Xie 2016, PMID 27362276). Strain S288c. Condition: SPII - 6, 8, 10h - Isoform mORC1. Genes positively regulated (1):
ORC1

Western blot - wt vs TF mutant (indirect evidence; Prugar 2017, PMID 28249986). Strain SK1. Condition: Liquid sporulation medium (2% potassium acetate). Genes negatively regulated (4):
HOP1, RED1, REC8, HED1

Western blot - wt vs TF mutant (indirect evidence; Prugar 2017, PMID 28249986). Strain SK1. Condition: Liquid sporulation medium (2% potassium acetate). Genes positively regulated (1):
CDC5

Northern blot - wt vs TF mutant (indirect evidence; Chu 1998, PMID 9660952). Strain YSC328. Condition: Sporulation medium. Genes positively regulated (10):
CLB3, DIT1, SPS1, CLB1, CLB6, SPC42, CLB4, SMK1, CLB2, CLB5

Northern blot - wt vs TF mutant (indirect evidence; Hepworth 1998, PMID 9742092). Strain S288c. Condition: cells grown in sporulating medium. Genes positively regulated (4):
SPS1, SPS100, SPS4, SMK1

Northern blot - wt vs TF mutant (indirect evidence; Hepworth 1998, PMID 9742092). Strain S288c. Condition: cells grown in sporulating medium; late sporulation. Genes negatively regulated (2):
HOP1, IME2

Microarray analysis - WT vs TF Deletion (indirect evidence; Reimand 2010, PMID 20385592). Strain BY4741; S288C; R1158. Condition: Standard YPD conditions Dataset ewxtracted from The Longhorn Array Database (LAD). Transcription factor gene deletion. Genes positively regulated (164):
YAL065C, PTC4, SDH8, YCL001W-A, ERS1, AAD3, GUD1, AIM6, HBT1, YDL221W, DTD1, GDH2, UGA4, YDL196W, YDL187C, DLD1, GLT1, STE7, YDL158C, CMR1, CLB3, LDB17, YDL144C, ASM4, MRK1,
IDP1, YDL032W, ATP16, RCR2, RAD57, MAF1, SOK1, TRP1, SNQ2, RAD61, ATG31, FYV1, RAD28, ARO3, ENA2, RSM10, VPS41, TVP23, AFR1, ALT2, KIN1, YDR157W, YDR220C, RTN1, SWM1,
KEI1, DIT1, SIZ1, YDR535C, YDR537C, HXT13, NPR2, HHY1, IES6, URA3, NPP2, SMB1, FIR1, ACA1, DOT6, AVT6, SAK1, YER135C, RTR1, BUR6, DNF1, TMT1, YER187W, RET2, COS12,
YPS5, MTO1, YGL235W, EDC1, NIF3, BOL2, SKI8, DSD1, DUO1, GSC2, BIO2, YGR291C, COS6, OCA5, YHL026C, QCR10, DOG1, COX6, RPP1, PPE1, TRR2, MSH1, NDT80, ARO9, LIN1,
MTG2, TMA108, STH1, PRK1, DAL7, PEX2, PIR5, SSY5, DAS1, SPT10, NIT2, LSM1, PRM10, YJL017W, RAV1, BNA2, SFC1, JEN1, DGR2, HSL1, YKL091C, HEL1, BCH2, TRK2, DYN1,
YKR075C, OMA1, YLL056C, YBT1, YLL032C, HIF1, YLR169W, BLS1, MDM1, STB2, SEN15, MOT3, CUS1, COX7, TRM732, TPS3, RCE1, YMR324C, SSU72, APJ1, YNR065C, PDR18, AVO1, SPR1, SWI1,
PTA1, SYN8, YAR060C, YAR069C, ECM21, CPP1, GWT1, TAX4, PRY3, YJL068C, YHC3, IKS1, IMP21, YDR261W-B

Microarray analysis - WT vs TF Deletion (indirect evidence; Reimand 2010, PMID 20385592). Strain BY4741; S288C; R1158. Condition: Standard YPD conditions Dataset ewxtracted from The Longhorn Array Database (LAD). Transcription factor gene deletion. Genes negatively regulated (368):
TEF2, GRS1, SUP45, AMN1, IFA38, GDT1, RPS9B, RPL21A, ENP1, TSC10, SSH1, MXR2, YCR018C-A, BSC1, YDR034C-A, RPS13, HOM2, SND1, TCP1, YDR274C, RRP45, GPI8, YDR341C, HXT3, VPS74,
TIF35, ADA2, HYP2, SNU13, ARB1, SAH1, HIS1, FCY21, KAP123, YER138W-A, FTR1, SEC53, STE2, SUA5, RPL1B, RPL28, OLE1, YGL039W, NOP7, ASN2, YGR151C, NSR1, YGR160W, YGR176W, ATF2,
RPS0A, PXR1, BGL2, EFM1, PRS3, YHR020W, CUP1-2, DMA1, FUR1, NSG1, NMD3, GND1, EGD2, BAT1, YHR217C, RPL16A, ASG1, HPM1, YIL108W, DPH1, CAB2, THS1, RPL2B, SQT1, RPL17B,
TIM17, SUI2, ILV3, ANB1, LIA1, ILM1, YJR124C, VPS70, PMT4, RPS4A, PRS1, TOA2, TMA19, YKL030W, AUR1, UTH1, SHB17, SOF1, PDC1, RPS0B, ERG3, FRS1, PER33, BUD20, EMP46,
GAA1, ERG27, ZRT2, PDC5, SPE4, YLR152C, DPH5, SAM1, EMG1, MDL1, PWP1, UTP13, YLR230W, THI7, GPN3, MAP1, RCK2, HSP60, RPS28B, DBP9, YLR287C, GSP1, CDC3, RPP0, GAS2,
RPL26A, DIC1, ORM2, ILV5, ADE13, ELO3, CSR1, CCW14, AFG2, SKI2, INA1, URA4, IMD3, CNA1, VMA6, LEU3, ERG13, PGA3, PHO84, TAF8, ZDS2, URA5, TUB1, CPR3, HMG1,
IMD4, YMD8, APT1, YML018C, PLB2, ANY1, HXT2, ERG5, YMR046W-A, ERB1, SEC14, UTP15, STO1, NDE1, EFR3, SKY1, GUA1, FAA4, HAS1, ADE4, PSE1, ELP6, ADH6, EGT2, EMW1,
RPL18B, BOR1, LYP1, FOL1, NRD1, YNL235C, ALG9, SRP1, SWT21, KRE33, NAF1, NMA111, DBP2, TCB2, MKT1, RPL16B, AQR1, NOP2, YNL058C, OCA2, KTR5, HRB1, URK1, YNR021W, CPR8,
BRE5, YNR061C, DSE4, AAD15, RRP40, ARG8, CDC33, BSC6, PFK27, MDH2, TRM13, TRM11, YOL106W, WSC3, NDJ1, ITR2, IZH4, WRS1, YPQ1, ADH1, YOL079W, BRX1, APM4, PRS5, GPD2,
YOL057W, YOL050C, LAG2, TSR4, DIS3, TAT2, YOL013W-A, RCL1, MDM12, IZH2, RRP6, ALG6, UTP23, TSR3, RTS1, YOR015W, HIR2, CKB2, WHI2, RAT1, CKA2, RPL3, ALG8, GYP1, RKI1,
YOR097C, AFI1, TOA1, YOR199W, DED1, NOC2, RET1, DSC3, MKK1, MET7, PUS7, ENV9, TUM1, SEC63, GCD1, GPN2, YTM1, MPD1, MCH5, YOR309C, NOP58, DGK1, ALA1, RPA43, GDS1,
PDE2, PRT1, MRS6, ATF1, FEX2, SAM3, DIM1, THI21, HFI1, YPL245W, HUT1, FAS2, NEW1, BMS1, TYW1, RPL7B, RSA1, UIP4, RTT10, PPQ1, TRE1, SPT14, NOP53, NAN1, SSE1,
SSU1, NOP4, MRX11, VTC3, RRP12, YPR002C-A, SUT2, MRX21, YPR012W, TIF6, MCM4, YME1, HTS1, TIF5, PUF2, NHP6A, YMC1, ARO7, SPE3, NVJ2, LOA1, RBG1, YBL107W-A, TIP1, BAP2,
TAT1, MTR4, YAR009C, YDR210C-C, YDR210W-A, YDR365W-B, YDR365W-A, YER159C-A, YGR038C-A, YAR010C, YGR161C-C, YJR027W, YJR028W, YJR026W, YLR157C-A, YLR227W-A, YLR256W-A, YLR410W-A, YML040W, YMR045C, YNL284C-A, YNL054W-A, YOL103W-B, YOL103W-A, YOR142W-B,
YOR192C-A, YOR343W-A, YPL257W-A, YPL257W-B, YBR012W-A, YBL101W-A, YCL020W, YDR261W-A, YFL002W-B, YGR161W-A, YHR214C-B, YJR029W, YML045W-A, YMR046C, YMR050C, YMR051C, YOR192C-B, YPR158W-B
